Organism: Homo sapiens
Source: HTRIdb
Content: experimentally verified transcription factor binding to human genes, grouped by technique and paper

Electrophoretic Mobility Shift Assay, PMID 19789310 (1):
- ODC1 (ornithine decarboxylase 1)

Transcription factor: MXD1 (MAX dimerization protein 1)
